Organism: Homo sapiens

Complexes listed under this subunit:
1. SMC loading complex: [this subunit], MAU2 [Compleat, ComplexPortal, KEGG-MEDICUS, hu.MAP, hu.MAP2, hu.MAP3; PMID 16802858, 22628566, 14755292, 28914604, 16682347]

Subunit: NIPBL